Pathway figure: Ginsenosides suppress hepatic inflammation to prevent liver fibrosis
Paper: Ginsenosides: potential therapeutic agents against hepatic fibrosis. Zhengzheng Wu, et al. J Ginseng Res. 2026 Jul;50(4). PMC13324066, F5
Text mining of the figure suggests these Homo sapiens genes: NOX4, MTOR, KEAP1, NLRP3

Caption: Ginsenosides suppress hepatic inflammation to prevent liver fibrosis. Ginsenosides attenuate NOX4 expression, thereby inhibiting NLRP3 inflammasome activation and subsequent cleavage of pro-IL-1β and pro-IL-18 into their mature forms. Additionally, ginsenosides suppress P2X7R-mediated inflammasome activation through the activation of ERRα and LXR. Activated LXR downregulates pro-inflammatory cytokine expression. Furthermore, ginsenosides activate the Keap1-Nrf2 pathway, which suppresses pro-inflammatory cytokine production via NF-κB pathway inhibition and prevents inflammasome activation by reducing ROS levels. These integrated effects collectively decrease cytokine production and suppress HSC activation, thereby attenuating hepatic fibrosis
